A KEGG ortholog group

[Diseases]
* Poikiloderma, hereditary fibrosing, with tendon contractures, myopathy, and pulmonary fibrosis (H01906)

[Functional classification]
* KEGG Orthology (KO) > Not Included in Pathway or Brite > Unclassified: signaling and cellular processes > Signaling proteins

The ortholog described above: protein FAM111B
KEGG ortholog K24275
Symbol: FAM111B

[Genes in model organisms]
* Homo sapiens (human): FAM111B

[References]
* Mercier S et al. Mutations in FAM111B cause hereditary fibrosing poikiloderma with tendon contracture, myopathy, and pulmonary fibrosis. Am J Hum Genet 93:1100-7 (2013) doi:10.1016/j.ajhg.2013.10.013
